Curated chemical-gene interactions, Comparative Toxicogenomics Database
Organism: Meleagris gallopavo

Interactions in context:
- GSTA1.1 protein results in increased glutathionylation of the compound (PMID 21876218)
- GSTA1.2 protein results in increased glutathionylation of the compound (PMID 21876218)
- GSTA1.3 protein results in increased glutathionylation of the compound (PMID 21876218)
- GSTA2 protein results in increased glutathionylation of the compound (PMID 21876218)
- GSTA3 protein results in increased glutathionylation of the compound (PMID 21876218)
- GSTA3 protein results in increased metabolism of the compound analog (PMID 23613737)
- GSTA4 protein results in increased glutathionylation of the compound (PMID 21876218)

Compound: cumene hydroperoxide (MeSH C007164)
